# TC 5: Transmembrane Electron Carriers

Transmembrane electron flow systems influence the energetics of a cell or organelle, influencing the magnitude of the membrane potential. Systems that catalyze electron flow across a biological membrane, from donors localized to one side of the membrane to acceptors localized on the other side, are grouped into TC category 5. These systems contribute to or subtract from the membrane potential, depending on the direction of electron flow. They are therefore important to cellular energetics.

These include:

5.A Transmembrane 2-Electron Transfer Carriers

5.B Transmembrane 1-Electron Transfer Carriers

5.A  Transmembrane 2-electron transfer carriers
5.B  Transmembrane 1-electron transfer carriers